Pla2g4e (MGI:MGI:1919144)
GO-CAM causal activity model. Organism: Mus musculus.

Annotated activities:
- Pla2g4e has A2-type glycerophospholipase activity [direct assay: PMID 15866882]
Other statements:
- Pla2g4e (located in cytoplasm) [direct assay: PMID 15866882]